EC 4.1.1.19: arginine decarboxylase (BRENDA) (part 2 of 6)
Reaction: L-arginine = agmatine + CO2

Bortolotti, C.; Cordeiro, A.; Alcazar, R.; Borrell, A.; Culianez-Macia, F.A.; Tiburcio, A.F.; Altabella, T. Localization of arginine decarboxylase in tobacco plants (2004), Physiol. Plant., 120, 84-92.
Organisms: Nicotiana tabacum
Protein: L. cv. Petit Havana SR1
Natural substrates and products: L-arginine -> agmatine + CO2 (key enzyme of polyamine biosynthesis)
Substrates and products: L-arginine -> agmatine + CO2
Localisation: chloroplast (in photosynthetic tissues mainly located in); nucleus (in non-photosynthetic tissues mainly located in)
Source tissue: flower; leaf; root; seed; stem
Cloning: overexpression in Escherichia coli
Names used: ADC

Hanfrey, C.; Sommer, S.; Mayer, M.J.; Burtin, D.; Michael, A.J. Arabidopsis polyamine biosynthesis: absence of ornithine decarboxylase and the mechanism of arginine decarboxylase activity (2001), Plant J., 27, 551-560.
Organisms: Arabidopsis thaliana
Protein: ADC1 (Q9SI64)
Substrates and products: L-arginine -> agmatine + CO2 (amino acids K136 and C524 of ADC1 are essential for activity and participate in separate active sites)
Post-translational modification: proteolytic modification (maximal activity of ADC1 in yeast requires the presence of general protease genes, and it is likely that dimer formation precedes proteolytic processing of the ADC pre-protein monomer)
Variants: C524A (91.8% reduction of activity compared to wild-type enzyme. When the k136A/pYES2 and C524A/pYX243 ADC1 plasmids are coexpressed in the same yeast cells, there is about 25% functional rescue of ADC activity); K136A (97.7% reduction of activity compared to wild-type enzyme. When the k136A/pYES2 and C524A/pYX243 ADC1 plasmids are coexpressed in the same yeast cells, there is about 25% functional rescue of ADC activity)
Subunits: dimer (the enzyme is a head-to-tail homodimer with two active sites acting in trans across the interface of the dimer)
Names used: ADC1

Primikirios, N.I.; Roubelakis-Angelakis, K.A. Indications for post-translational regulation of Vitis vinifera L. arginine decarboxylase (2001), Plant Mol. Biol., 45, 669-678.
Organisms: Vitis vinifera
Natural substrates and products: L-arginine -> agmatine + CO2 (level and/or activity is posttranslationally regulated)
Post-translational modification: proteolytic modification (existence of an autocatalytic proteolytic property of ADC protein, which possibly regulates posttranslationally the levels and/or the activity of ADC enzyme)
Cloning: expression in Escherichia coli

Perez-Amador, M.A.; Leon, J.; Green, P.J.; Carbonell, J. Induction of the arginine decarboxylase ADC2 gene provides evidence for the involvement of polyamines in the wound response in Arabidopsis (2002), Plant Physiol., 130, 1454-1463.
Organisms: Arabidopsis sp.
Natural substrates and products: L-arginine -> agmatine + CO2 (the ADC2 gene is the only gene of polyamine biosynthesis involved in wounding response mediated by methyl jasmonate. A transient increase in the level of free putrescine follows the increase in the mRNA level for ADC2)
Source tissue: leaf
Names used: ADC2

Tolbert, W.D.; Graham, D.E.; White, R.H.; Ealick, S.E. Pyruvoyl-dependent arginine decarboxylase from Methanococcus jannaschii: crystal structures of the self-cleaved and S53A proenzyme forms (2003), Structure, 11, 285-294.
Organisms: Methanocaldococcus jannaschii
Protein: pdaD (Q57764)
Substrates and products: L-arginine -> agmatine + CO2
Cofactors: the pyruvoyl group of the enzyme is generated by an autocatalytic internal serinolysis reaction at Ser53 in the proenzyme resulting in two polypeptide chains
Post-translational modification: proteolytic modification (the pyruvoyl group of the enzyme is generated by an autocatalytic internal serinolysis reaction at Ser53 in the proenzyme resulting in two polypeptide chains. Asn47, Ser52, Ser53, Ile54, and Glu109 are proposed to play roles in the self-processing reaction)
Variants: S53A (nonprocessing mutant enzyme)
Subunits: trimer
Crystal structure: crystallization of enzyme labeled with selenomethionine, enzyme-agmatine complex and S53A mutant structure, hanging drop method, determination of structure at 1.4 A, crystals belong to space group P2, with cell dimensions a = 56.77 A, b = 92.99 A, c = 87.23 A, and beta = 94.84°
Cloning: expression in Escherichia coli
Names used: PvlArgDC; pyruvoyl-dependent arginine decraboxylase

Hao, Y.J.; Kitashiba, H.; Honda, C.; Nada, K.; Moriguchi, T. Expression of arginine decarboxylase and ornithine decarboxylase genes in apple cells and stressed shoots (2005), J. Exp. Bot., 56, 1105-1115.
Organisms: Malus domestica
Protein: MdADC (Q5R1Y5) ((L) Mill. var. domestica (Borkh.) Mansf.)
Natural substrates and products: L-arginine -> agmatine + CO2 (key enzyme in the biosynthesis of polyamines, key enzyme in the biosynthesis of putrescine, plays a role in chilling, salt, and dehydration stress response)
Substrates and products: L-arginine -> agmatine + CO2
Inhibitors (-): alpha-difluoromethylornithine; D-arginine (decreases enzyme activity and inhibits growth of apple callus)
Source tissue: callus (derived from young fruits); flower (highest activity); fruit (young fruit, almost no activity in ripe fruit); leaf (young leaves have higher activity than mature leaves); shoot
Subunits: x * 78000, calculated from the deduced amino acid sequence
Molecular weight: 78000 Da (x * 78000, calculated from the deduced amino acid sequence)

Patel, C.N.; Adcock, R.S.; Sell, K.G.; Oliveira, M.A. Crystallization, X-ray diffraction and oligomeric characterization of arginine decarboxylase from Yersinia pestis, a key polyamine biosynthetic enzyme (2004), Acta Crystallogr. Sect. D, 60, 2396-2398.
Organisms: Yersinia pestis
Natural substrates and products: L-arginine -> agmatine + CO2 (key enzyme in the biosynthesis of polyamines, key enzyme in the biosynthesis of putrescine, plays a role in stress response)
Substrates and products: L-arginine -> agmatine + CO2
Cofactors: pyridoxal 5'-phosphate
Metals and ions: Mg2+ (required)
Subunits: dimer (in solution at pH 8.0, light-scattering analysis); tetramer (4 * 74000, crystal structure analysis)
Molecular weight: 74000 Da (4 * 74000, crystal structure analysis); 163100 Da (apo-ADC, light-scattering analysis); 178000 Da (holo-ADC, light-scattering analysis)
pI: 4.9
Crystal structure: hanging drop vapor diffusion method, in the presence and absence of Mg2+ and pyridoxal 5-phosphate
Cloning: expressed as His-tag fusion protein in Escherichia coli BL21(DE3)pLysE
Purification: recombinant protein using His-tag

Jantaro, S.; Kidron, H.; Chesnel, D.; Incharoensakdi, A.; Mulo, P.; Salminen, T.; Maenpaa, P. Structural modeling and environmental regulation of arginine decarboxylase in Synechocystis sp. PCC 6803 (2006), Arch. Microbiol., 184, 397-406.
Organisms: Synechocystis sp.
Protein: speA1 (P74576) (PCC 6803; strain PCC 6803, two genes encoding the enzyme; speA1 (P74576): isoform ADC1)
Natural substrates and products: L-arginine -> agmatine + CO2 (key enzyme in the biosynthesis of polyamines, key enzyme in the biosynthesis of putrescine, plays a role in salt stress response, high temperature and glucose treatment causes an increase in the specific activity, the specific activity is reduced by iron deficiency); L-arginine -> agmatine + CO2 (the first enzyme in the alternative route to putrescine in the polyamine biosynthesis pathway in bacteria and plants, posttranslational regulation involving a putative extra domain, modelling, overview)
Substrates and products: L-arginine -> agmatine + CO2; L-arginine -> agmatine + CO2 (effects of various types of short-term stresses on the transcript amount and specific activity of the enzyme, overview)
Cofactors: pyridoxal 5'-phosphate (conserved binding site structure); pyridoxal 5'-phosphate (the pyridoxal 5'-phosphate-binding domain is linked to the C-terminal domain by the N-terminus)
Activators (+): profiles of the steady-state accumulation of Synechocystis ADC transcripts and ADC specific activities under various environmental conditions, e.g. photoheterotrophy, high temperature and high light conditions activate enzyme expression, overview
Inhibitors (-): profiles of the steady-state accumulation of Synechocystis ADC transcripts and ADC specific activities under various environmental conditions, e.g. darkness and cold reduce enzyme expression, overview
Specific activity: profiles of the steady-state accumulation of Synechocystis ADC transcripts and ADC specific activities under various environmental conditions, overview
Expression: steady-state accumulation of arginine decarboxylase transcripts and its specific activity are unaffected by dark incubation; up-regulated (salt stress clearly results in an increased steady-state transcript accumulation even though the specific activity shows no apparent change)
Source tissue: profiles of the steady-state accumulation of Synechocystis ADC transcripts and ADC specific activities under various environmental conditions
Post-translational modification: side-chain modification (two symmetric inter-subunit disulfide bonds seem to stabilize the dimeric structure of arginine decarboxylase)
Subunits: dimer (stabilized by two inter-subunit disulfide bonds, structural modeling); Synechocystis ADCs have a putative extra domain, which might be involved in the posttranslational regulation of ADC activity, structural modeling, overview
Cloning: profiles of the steady-state accumulation of Synechocystis ADC transcripts and ADC specific activities under various environmental conditions, overview
Names used: ADC

Urano, K.; Yoshiba, Y.; Nanjo, T.; Ito, T.; Yamaguchi-Shinozaki, K.; Shinozaki, K. Arabidopsis stress-inducible gene for arginine decarboxylase AtADC2 is required for accumulation of putrescine in salt tolerance (2004), Biochem. Biophys. Res. Commun., 313, 369-375.
Organisms: Arabidopsis thaliana
Protein: Nossen ecotype
Natural substrates and products: L-arginine -> agmatine + CO2 (rate limiting and key enzyme in the biosynthesis of polyamines, key enzyme in the biosynthesis of putrescine, induced in response to salt stress)
Substrates and products: L-arginine -> agmatine + CO2
Source tissue: cotyledon (vascular tissue); hypocotyl (vascular tissue); leaf (vascular tissue); meristem; root (tips, junction between hypocotyls and roots, vascular tissue); stipule
Cloning: construction of negative mutant
Names used: AtDC2 (stress-inducible)

Carrillo, C.; Serra, M.P.; Pereira, C.A.; Huber, A.; Gonzalez, N.S.; Algranati, I.D. Heterologous expression of a plant arginine decarboxylase gene in Trypanosoma cruzi (2004), Biochim. Biophys. Acta, 1674, 223-230.
Organisms: Avena sativa
Natural substrates and products: L-arginine -> agmatine + CO2 (key enzyme in the biosynthesis of polyamines, key enzyme in the biosynthesis of putrescine, plays a role in stress response)
Substrates and products: L-arginine -> agmatine + CO2
Activators (+): pyridoxal 5'-phosphate (recombinant enzyme, extracts from Trypanosoma cruzi have an about six times higher activity in the presence of pyridoxal 5-phosphate)
Inhibitors (-): alpha-difluoromethylarginine
Localisation: soluble
Stability: halt life in vivo is 150 min
Storage: -80°C, stable for at least several weeks
Cloning: expressed in Trypanosoma cruzi, which lacks arginine decarboxylase in wild type

Chiesa, M.A.; Ruiz, O.A.; Sanchez, D.H. Lotus hairy roots expressing inducible arginine decarboxylase activity (2004), Biotechnol. Lett., 26, 729-733.
Organisms: Avena sativa
Natural substrates and products: L-arginine -> agmatine + CO2 (key enzyme in the biosynthesis of polyamines, key enzyme in the biosynthesis of putrescine, plays a role in abiotic stress response)
Substrates and products: L-arginine -> agmatine + CO2
Cloning: expressed in hairy roots of Lotus corniculatus

Swamy, P.M.; Usha, R.; Kiranmayee, P.; Ramamurthy, N. Changes in polyamine contents and arginine decarboxylase activity associated with elongation growth of hypocotyls in Rhizophora apiculata Bl (2004), Can. J. Bot., 82, 1656-1661.
Organisms: Rhizophora apiculata, Rhizophora apiculata Bl
Protein: Bl [Rhizophora apiculata, Rhizophora apiculata Bl]
Natural substrates and products: L-arginine -> agmatine + CO2 (key enzyme in the biosynthesis of polyamines, key enzyme in the biosynthesis of putrescine, which is the precursor for the synthesis of spermidine and spermine, plays a role in the growth of hypocotyls) [Rhizophora apiculata, Rhizophora apiculata Bl]
Substrates and products: L-arginine -> agmatine + CO2 [Rhizophora apiculata, Rhizophora apiculata Bl]
Source tissue: hypocotyl (increasing activity during developmental stages, high activity in final stage) [Rhizophora apiculata]

Hummel, I.; Gouesbet, G.; El Amrani, A.; Ainouche, A.; Couee, I. Characterization of the two arginine decarboxylase (polyamine biosynthesis) paralogues of the endemic subantarctic cruciferous species Pringlea antiscorbutica and analysis of their differential expression during development and response to environmental stress (2004), Gene, 342, 199-209.
Organisms: Pringlea antiscorbutica
Protein: endemic in subantarctic region, high levels of polyamines and agmatine
Natural substrates and products: L-arginine -> agmatine + CO2 (key enzyme in the biosynthesis of polyamines, key enzyme in the biosynthesis of putrescine, involved in chilling and salt stress response)
Substrates and products: L-arginine -> agmatine + CO2
Source tissue: root (great increase of ADC2 mRNA level at low temperature cultivation and after salt exposure, ADC1 and ADC2 in mature plants); seedling (ADC2 mRNA hardly detectable when cultivated at 22°C); shoot (great increase of ADC2 mRNA level at low temperature cultivation and after salt exposure, ADC1 but not ADC2 accumulated in shoots of mature plants)
Names used: PaADC1 (expressed in all stages of development, up-regulated in response to chilling or salt stress in seedling stage); PaADC2 (expressed mainly in mature plant)

Shah, R.; Coleman, C.S.; Mir, K.; Baldwin, J.; Van Etten, J.L.; Grishin, N.V.; Pegg, A.E.; Stanley, B.A.; Phillips, M.A. Paramecium bursaria chlorella virus-1 encodes an unusual arginine decarboxylase that is a close homolog of eukaryotic ornithine decarboxylases (2004), J. Biol. Chem., 279, 35760-35767.
Organisms: Paramecium bursaria Chlorella virus-1
Protein: enzyme displays ornithine decarboxylase as well as arginine decarboxylase activity
Natural substrates and products: L-arginine -> agmatine + CO2 (key enzyme in the biosynthesis of polyamines, key enzyme in the biosynthesis of putrescine, plays a role in stress response); L-ornithine -> putrescine + CO2
Substrates and products: L-arginine -> agmatine + CO2
Activators (+): pyridoxal 5'-phosphate (included in enzyme assay)
Inhibitors (-): alpha-difluoromethylarginine (1 mM causes almost complete inhibition after 30 min incubation, irreversible); alpha-difluoromethylornithine (10 mM causes 74% inhibition after 30 min incubation, irreversible)
KM: 0.45 mM for L-Arg (pH 8.2, 37°C); 0.48 mM for L-Arg (pH 9.0, 40°C); 46 mM for L-ornithine (pH 9.0, 40°C); 180 mM for L-ornithine (pH 8.2, 37°C)
Variants: D296E (responsible for changes in substrate specificity); E296D (increased Km and decreased turnover with L-Arg, minor effect on Km with L-ornithine, decreased turnover with L-ornithine)
Cloning: expression as His-tag fusion protein in Escherichia coli
Purification: recombinant protein using His-tag
Names used: PBCV-1 DC

Legocka, J.; Kluk, A. Effect of salt and osmotic stress on changes in polyamine content and arginine decarboxylase activity in Lupinus luteus seedlings (2005), J. Plant Physiol., 162, 662-668.
Organisms: Lupinus luteus
Protein: (L) var. Ventus
Natural substrates and products: L-arginine -> agmatine + CO2 (key enzyme in the biosynthesis of polyamines, key enzyme in the biosynthesis of putrescine, plays a role in salt and osmotic stress response)
Substrates and products: L-arginine -> agmatine + CO2
Source tissue: leaf (no significant effect of sorbitol or NaCl treatment); root (significantly increased activity in roots grown for 24 h in the presence of 260 mM NaCl or 360 mM sorbitol)

Cowley, T.; Walters, D.R. Local and systemic changes in arginine decarboxylase activity, putrescine levels and putrescine catabolism in wounded oilseed rape (2005), New Phytol., 165, 807-811.
Organisms: Brassica napus
Protein: ssp. oleifera
Natural substrates and products: L-arginine -> agmatine + CO2 (key enzyme in the biosynthesis of polyamines, key enzyme in the biosynthesis of putrescine and the subsequent synthesis of spermine and spermidine, plays a role in response to mechanical wounding)
Substrates and products: L-arginine -> agmatine + CO2
Source tissue: leaf (increased activity after mechanical wounding, highest activity 1-2 h after wounding)

Kasinathan, V.; Wingler, A. Effect of reduced arginine decarboxylase activity on salt tolerance and on polyamine formation during salt stress in Arabidopsis thaliana (2004), Physiol. Plant., 121, 101-107.
Organisms: Arabidopsis thaliana
Protein: wild type and mutants spe1-1 and spe2-1 with reduced arginine decarboxylase activity
Natural substrates and products: L-arginine -> agmatine + CO2 (key enzyme in the biosynthesis of polyamines, key enzyme in the biosynthesis of putrescine, plays a role in stress response, mutants spe1-1 and spe2-1 have a lower salt tolerance than the wild type plant)
Substrates and products: L-arginine -> agmatine + CO2

Ha, B.H.; Cho, K.J.; Choi, Y.J.; Park, K.Y.; Kim, K.H. Characterization of arginine decarboxylase from Dianthus caryophyllus (2004), Plant Physiol. Biochem., 42, 307-311.
Organisms: Dianthus caryophyllus
Natural substrates and products: L-arginine -> agmatine + CO2 (key enzyme in the biosynthesis of polyamines, primarily responsible for the biosynthesis of putrescine in non-dividing elongation cells, plays a role in stress response)
Substrates and products: L-arginine -> agmatine + CO2
Inhibitors (-): Co2+ (0.1 mM, 70% loss of activity); Cu2+ (0.1 mM, 70% loss of activity); activity not affected by Mg2+ or Ca2+ at 0.1 mM; spermine (1 mM, 30% loss of activity)
KM: 0.077 mM for L-Arg
Subunits: tetramer (4 * 78000, subunit mass calculated from the deduced amino acid sequence, SDS-PAGE)
Molecular weight: 78000 Da (4 * 78000, subunit mass calculated from the deduced amino acid sequence, SDS-PAGE); 327000 Da (gel filtration)
Cloning: expressed in Escherichia coli BL21 as GST-fusion protein
Purification: recombinant protein using GST-tag

Delis, C.; Dimou, M.; Efrose, R.C.; Flemetakis, E.; Aivalakis, G.; Katinakis, P. Ornithine decarboxylase and arginine decarboxylase gene transcripts are co-localized in developing tissues of Glycine max etiolated seedlings (2005), Plant Physiol. Biochem., 43, 19-25.
Organisms: Glycine max
Protein: Q39827 ((L) Merr cv. Williams)
Natural substrates and products: L-arginine -> agmatine + CO2 (key enzyme in the biosynthesis of polyamines, key enzyme in the biosynthesis of putrescine, plays a role in stress response, possible involved in the development of lateral roots)
Substrates and products: L-arginine -> agmatine + CO2
Source tissue: cotyledon (low activity); hypocotyl; leaf; no activity detectable in lateral roots emergence region; root (tips); seedling (high level in sieve tubes of main root in 6-8 days old seedlings); stem

Groppa, M.D.; Ianuzzo, M.P.; Tomaro, M.L.; Benavides, M.P. Polyamine metabolism in sunflower plants under long-term cadmium or copper stress (2007), Amino Acids, 32, 265-275.
Organisms: Helianthus annuus
Natural substrates and products: L-arginine -> agmatine + CO2; the enzyme is involved in the polyamine metabolism, effects of long term cadmium or copper stress, overview
Cofactors: pyridoxal 5'-phosphate
Metals and ions: Cd2+ (activates at 1 mM, overview); Cu2+ (activates at 1 mM, overview)
Activators (+): DTT
Source tissue: shoot
pH optimum: 7.8 (assay at)
Temperature optimum: 37 °C (assay at)
Names used: ADC

Shah, R.; Akella, R.; Goldsmith, E.J.; Phillips, M.A. X-ray structure of Paramecium bursaria Chlorella virus arginine decarboxylase: insight into the structural basis for substrate specificity (2007), Biochemistry, 46, 2831-2841.
Organisms: Paramecium bursaria chlorella virus
Reaction and mechanism: L-arginine = agmatine + CO2 (the K148-loop movement may be kinetically linked to the rate-limiting step of product release, active site structure, mechanism)
Natural substrates and products: L-arginine -> agmatine + CO2
Substrates and products: L-arginine -> agmatine + CO2 (the key specificity element is the 310-helix that contains and positions substrate-binding residues such as Glu296,mechanism, the 310-helix in Chlorella virus ADC is shifted over 2 A away from the pyridoxal 5'-phosphate cofactor, the K148 loop functions as an active site lid, overview)
Cofactors: pyridoxal 5'-phosphate (dependent on, the cofactor forms an interaction with K48 via Schiff base)
Variants: T142A (site-directed mutagenesis, structural comparison to the wild-type enzyme, overview)
Subunits: the mobile loop, the K148-loop, is observed in a closed, substrate-bound conformation, this loop adopts different conformations throughout the catalytic cycle, overview
Crystal structure: purified recombinant His6-tagged wild-type and mutant enzymes, 0.005 ml of 20 mg/ml protein in 10 mM HEPES, pH 7.2, 50 mM NaCl, 1 mM DTT, 0.5 mM EDTA, pH 8.0, and 0.03% v/v Brij-35, with or without 5 mM agmatine, are mixed with an equal volume of the crystallization solution containing 6% PEG 8000, 100 mM imidazole, pH 7.5, 200 mM calcium acetate, sitting drop vapour diffusion, 16°C, crystals generally grow within 24 h, cryoprotection with a solution containing the mother liquor and 25-30% 2-methyl-2,4-pentanediol, X-ray diffraction structure determination and analysis at 1.95 A and 1.8 A resolution for the free and agmatine-bound enzyme, molecular modeling
Cloning: expression of His6-tagged wild-type and mutant enzymes in Escherichia coli strain BL21(DE3)
Names used: ADC; the enzyme belongs to the group IV of pyridoxal 5'-phosphate-dependent decarboxylases belonging to the alpha/beta barrel structural family

Counts, K.G.; Wong, I.; Oliveira, M.A. Investigating the geminal diamine intermediate of Yersinia pestis arginine decarboxylase with substrate, product, and inhibitors using single wavelength stopped-flow spectroscopy (2007), Biochemistry, 46, 379-386.
Organisms: Yersinia pestis
Protein: speA (Q8ZHG8) (gene speA)
Reaction and mechanism: L-arginine = agmatine + CO2 (reaction mechanism via geminal diamine intermediate)
Natural substrates and products: L-arginine -> agmatine + CO2 (ADC is the primary polyamine biosynthetic enzyme in the pathway)
Substrates and products: L-arginine -> agmatine + CO2 (the enzyme exists in two different conformational states, one that binds ligand and one that does not)
Cofactors: pyridoxal 5'-phosphate (a fold III, pyridoxal 5'-phosphate-dependent enzyme)
Metals and ions: Mg2+ (required for activity)
KM: pre-steady-state kinetics of substrate, product, and inhibitor with ADC by single-wavelength stopped-flow spectroscopy, overview
Subunits: the enzyme exists in two different conformational states, one that binds ligand and one that does not, overview
pH optimum: 7.5 (assay at)
Cloning: gene speA, expression of His-tagged enzyme in Escherichia coli
Purification: recombinant His-tagged enzyme from Escherichia coli by nickel affinity chromatography
Application: drug development (the enzyme is an attractive target for drug design)
Names used: ADC

Giles, T.N.; Graham, D.E. Characterization of an acid-dependent arginine decarboxylase enzyme from Chlamydophila pneumoniae (2007), J. Bacteriol., 189, 7376-7383.
Organisms: Chlamydia pneumoniae, Chlamydia pneumoniae Kajaani 6, Escherichia coli
Protein: gene CPn1032 [Chlamydia pneumoniae, Chlamydia pneumoniae Kajaani 6]; adiA (P28629) (gene adiA, inducible and constitutive ArgDCs) [Escherichia coli]
Natural substrates and products: L-arginine -> agmatine + CO2 [Chlamydia pneumoniae, Chlamydia pneumoniae Kajaani 6]; L-arginine -> agmatine + CO2 (the AdiA enzyme is required by the AR3 arginine-dependent acid resistance system) [Escherichia coli]; acting together with a putative arginine-agmatine antiporter, the CPn1032 homologs may have evolved convergently to form an arginine-dependent acid resistance system, this system could reduce the host cell arginine concentration and produce inhibitors of nitric oxide synthase, obligately intracellular chlamydiae may encounter acidic conditions, overview [Chlamydia pneumoniae, Chlamydia pneumoniae Kajaani 6]
Substrates and products: L-arginine -> agmatine + CO2 [Escherichia coli]; L-canavanine -> gamma-guanidinoxypropylamine + CO2 [Chlamydia pneumoniae, Chlamydia pneumoniae Kajaani 6]; the enzyme is highly substrate specific, no activity with D-arginine, L-aspartate, L-citrulline, L-glutamine, L-histidine, L-homoarginine, L-lysine, N-methyl-Larginine, and L-ornithine [Chlamydia pneumoniae, Chlamydia pneumoniae Kajaani 6]
Cofactors: The serine residue at N terminus of the {alpha} subunit forms a reactive pyruvoyl group that functions analogously to pyridoxal 5'-phosphate [Chlamydia pneumoniae]; pyridoxal 5'-phosphate (dependent on) [Escherichia coli]
Inhibitors (-): L-argininamide (33% inhibition at 2 mM) [Chlamydia pneumoniae]; O-methyl hydroxylamine (69% inhibition at 2 mM) [Chlamydia pneumoniae]; O-nitrobenzylhydroxylamine (75% inhibition at 2 mM) [Chlamydia pneumoniae]
KM: steady-state kinetics [Chlamydia pneumoniae]; 0.03 mM for L-arginine (pH 8.4, 37°C, constitutive ArgDC) [Escherichia coli]; 0.65 mM for L-arginine (pH 5.2, 37°C, inducible ArgDC) [Escherichia coli]; 5 mM for L-arginine (pH 3.5, 37°C) [Chlamydia pneumoniae]
kcat: 6.9 s-1 for L-arginine (pH 3.5, 37°C) [Chlamydia pneumoniae]
Specific activity: arginine-dependent acid resistance assay, overview [Chlamydia pneumoniae]; 8.1 µmol/min/mg (purified recombinant enzyme) [Chlamydia pneumoniae]
Post-translational modification: proteolytic modification (the recombinant enzyme self-cleaved to form a reactive pyruvoyl group, and the subunits assembled into a thermostable (alpha/beta)3 complex) [Chlamydia pneumoniae]
Variants: construction of an enzyme deletion null mutant, complementation by expression of the enzyme from Chlamydophila pneumoniae [Escherichia coli]; T52S (site-directed mutagenesis, the mutant enzyme is significantly impaired in proteolytic self-cleavage) [Chlamydia pneumoniae]
Subunits: hexamer (3 * 16000, alpha subunit, + 3 * 9000, beta-subunit, trimeric dimer, (alpha/beta)3, SDS-PAGE) [Chlamydia pneumoniae]; the recombinant enzyme self-cleaved to form a reactive pyruvoyl group, and the subunits assembled into a thermostable (alpha/beta)3 complex [Chlamydia pneumoniae]
Molecular weight: 9000 Da (3 * 16000, alpha subunit, + 3 * 9000, beta-subunit, trimeric dimer, (alpha/beta)3, SDS-PAGE) [Chlamydia pneumoniae]; 16000 Da (3 * 16000, alpha subunit, + 3 * 9000, beta-subunit, trimeric dimer, (alpha/beta)3, SDS-PAGE) [Chlamydia pneumoniae]; 88000 Da (recombinant enzyme, gel filtration) [Chlamydia pneumoniae]
pH optimum: 3.4 [Chlamydia pneumoniae]; 5.2 (inducible ArgDC) [Escherichia coli]; 8.4 (constitutive ArgDC) [Escherichia coli]
pH range: 1.5-5.5 (activity range) [Chlamydia pneumoniae]
Temperature optimum: 37 °C (assay at) [Escherichia coli]; 47 °C [Chlamydia pneumoniae]
Temperature range: 20-80 °C (about 50% of maximal activity at 20°C and 80°C) [Chlamydia pneumoniae]
Thermal stability: 50 °C (10 min, the purified enzyme retains 48% of maximal activity) [Chlamydia pneumoniae]; 100 °C (10 min, the purified enzyme retains 13% of maximal activity) [Chlamydia pneumoniae]
Cloning: gene adiA, expression of untagged and N-terminally His10-tagged wild-type enzyme and inactivated mutant in strain BW25113 [Escherichia coli]; gene CPn1032, expression of untagged and N-terminally His10-tagged enzyme in Escherichia coli strain Bl21(DE3), CPn1032 expression complements the adiA null mutation in Escherichia coli strain DEG0121, which shows low arginine decarboxylase enzyme activity and is deficient in AdiC transporter [Chlamydia pneumoniae]
Purification: recombinant His10-tagged enzyme from Escherichia coli strain Bl21(DE3) by nickel affinity chromatography, recombinant untagged enzyme from Escherichia coli strain Bl21(DE3) by anion exchange chromatography, most of the protein is found in the insoluble portion of cell lysate [Chlamydia pneumoniae]
Names used: AdiA [Escherichia coli]; ARGDC [Chlamydia pneumoniae, Escherichia coli]; CPn1032 homolog [Chlamydia pneumoniae]

Gemperlova, L.; Novakova, M.; Vankova, R.; Eder, J.; Cvikrova, M. Diurnal changes in polyamine content, arginine and ornithine decarboxylase, and diamine oxidase in tobacco leaves (2006), J. Exp. Bot., 57, 1413-1421.
Organisms: Nicotiana tabacum
Protein: cv. Wisconsin 38
Natural substrates and products: L-arginine -> agmatine + CO2 (the enzyme is involved in putrescine biosynthesis, diurnal changes in enzyme activity and polyamine contents in leaves, overview)
Substrates and products: L-arginine -> agmatine + CO2
Cofactors: pyridoxal 5'-phosphate
Activators (+): no photoinduction of arginine decarboxylase activity
Specific activity: quantitative determination of polyamine contents in leaves, diurnal changes in polyamine content, arginine and ornithine decarboxylase, and diamine oxidase in tobacco leaves, overview
Localisation: particle-bound (the activity is equally divided between the soluble and pellet fractions); soluble (the activity is equally divided between the soluble and pellet fractions)
Source tissue: leaf (diurnal changes in enzyme activity and polyamine contents, overview)
pH optimum: 8.5 (assay at)
Temperature optimum: 37 °C (assay at)
Purification: partially by subcellular fractionation
Names used: ADC

Liu, J.H.; Nada, K.; Honda, C.; Kitashiba, H.; Wen, X.P.; Pang, X.M.; Moriguchi, T. Polyamine biosynthesis of apple callus under salt stress: importance of the arginine decarboxylase pathway in stress response (2006), J. Exp. Bot., 57, 2589-2599.
Organisms: Malus sylvestris
Protein: var. domestica, gene ADC
Natural substrates and products: L-arginine -> agmatine + CO2 (the enzyme is involved in polyamine biosynthesis and plays a role in stress response, the enzyme is induced by salt stress leading to accumulation of putrescine)
Substrates and products: L-arginine -> agmatine + CO2
Cofactors: pyridoxal 5'-phosphate
Activators (+): the enzyme is induced by 200 mM NaCl salt stress leading to accumulation of putrescine, during recovery the enzyme expression decreases
Inhibitors (-): D-arginine (causes further damage to callus under salt stress, reversible by addition of putrescine)
Specific activity: quantitative determination of polyamine contents, overview
Source tissue: callus
pH optimum: 8 (assay at)
Temperature optimum: 30 °C (assay at)
Cloning: gene ADC, expression analysis under salt stress in calli, overview
Names used: ADC

Niemi, K.; Sutela, S.; Haeggman, H.; Scagel, C.; Vuosku, J.; Jokela, A.; Sarjala, T. Changes in polyamine content and localization of Pinus sylvestris ADC and Suillus variegatus ODC mRNA transcripts during the formation of mycorrhizal interaction in an in vitro cultivation system (2006), J. Exp. Bot., 57, 2795-2804.
Organisms: Pinus sylvestris
Protein: Q71SB4 (fragment; clone 884 originating from the Punkaharju clone collection in Finland)
Natural substrates and products: L-arginine -> agmatine + CO2 (the localization of the enzyme transcript differs in roots inoculated and non-inoculated with mycorrhizal fungus, e.g. Suillus variegatus, overview)
Substrates and products: L-arginine -> agmatine + CO2
Cofactors: pyridoxal 5'-phosphate
Activators (+): inoculation with the mycorrhizal fungus Suillus variegatus leads to 3.0fold induction of the enzyme in roots and 1.4fold induction in shoots
Source tissue: Pinus sylvestris forms a symbiosis with ectomycorrhizal fungi, e.g. Suillus variegatus, that entirely cover short roots with a hyphal mantle, inducing effects in different tissues, overview; needle; parenchymal cell; root (localization in specific root parenchyma cells adjacent to tracheids and in mitotic cells of the root apical meristem, difference in ADC transcript localization between roots inoculated and non-inoculated with mycorrhizal fungus); seedling; shoot; stem
Cloning: expression of sense and anti-sense constructs
Names used: ADC